Malignant T-cell-amplified sequence 1 (gene MCTS1, UniProt Q9ULC4, HMDBP12780); also called MCT-1, Multiple copies T-cell malignancies

Organism: Homo sapiens
Specific function: Anti-oncogene that plays a role in cell cycle regulation; decreases cell doubling time and anchorage-dependent growth; shortens the duration of G1 transit time and G1/S transition. When constitutively expressed, increases CDK4 and CDK6 kinases activity and CCND1/cyclin D1 protein level, as well as G1 cyclin/CDK complex formation. Involved in translation initiation; promotes recruitment of aminoacetyled initiator tRNA to P site of 40S ribosomes. Can promote release of deacylated tRNA and mRNA from recycled 40S subunits following ABCE1-mediated dissociation of post-termination ribosomal complexes into subunits. Plays a role as translation enhancer; recruits the density-regulated protein/DENR and binds to the cap complex of the 5'-terminus of mRNAs, subsequently altering the mRNA translation profile; up-regulates protein levels of BCL2L2, TFDP1, MRE11, CCND1 and E2F1, while mRNA levels remains constant. Hyperactivates DNA damage signaling pathway; increased gamma-irradiation-induced phosphorylation of histone H2AX, and induces damage foci formation. Increases the overall number of chromosomal abnormalities such as larger chromosomes formation and multiple chromosomal fusions when overexpressed in gamma-irradiated cells. May play a role in promoting lymphoid tumor development: lymphoid cell lines overexpressing MCTS1 exhibit increased growth rates and display increased protection against apoptosis. May contribute to the pathogenesis and progression of breast cancer via promotion of angiogenesis through the decline of inhibitory THBS1/thrombospondin-1, and inhibition of apoptosis. Involved in the process of proteasome degradation to down-regulate Tumor suppressor p53/TP53 in breast cancer cell; Positively regulates phosphorylation of MAPK1 and MAPK3. Involved in translation initiation; promotes aminoacetyled initiator tRNA to P site of 40S ribosomes. Can promote release of deacylated tRNA and mRNA from recycled 40S subunits following ABCE1-mediated dissociation of post-termination ribosomal complexes into subunits.
Domains: PUA (PF01472), Pre-PUA (PF17832)

Associated metabolites
Cyclin D1

Gene Ontology
Biological process: cell cycle; regulation of growth; response to DNA damage stimulus; positive regulation of cell proliferation; formation of translation preinitiation complex; IRES-dependent viral translational initiation; ribosome disassembly; translation reinitiation
Cellular component: plasma membrane; cytosol
Molecular function: translation initiation factor activity

References
PMID 14702039, PMID 15489334, PMID 15772651, PMID 16533400, PMID 21269460, PMID 25944712, PMID 9766643, PMID 10440924, PMID 11709712, PMID 12637315, PMID 16322206, PMID 15897892, PMID 16982740, PMID 17016429, PMID 20713520